Regulon: BltR regulon
Species: Bacillus halodurans C-125
Database: RegPrecise 3
Biological process: Multidrug resistance
Regulator family: MerR
Regulator locus tag: BH4046
Regulog: BltR - Bacillales
Regulator type: Transcription factor
Regulation mode: activator
Size: 1 genes in 1 operons
Method: comparative genomics reconstruction; positions are relative to the first gene's start codon

Regulated operons:
Operon BH4045
  Site: GACTATCGTGTTACACCACACCT at -65 (score 5.9)
  BH4045: MATE family multidrug export protein
